osteoclast development enabled by spi1b Drer and csf1ra Drer
GO-CAM causal activity model. Organism: Danio rerio.
Gene products: csf1ra, spi1b

Activities:
1. activity of spi1b [genetic interaction, mutant phenotype: PMID 33184003]
   is causally upstream of or within osteoclast development [genetic interaction, mutant phenotype: PMID 33184003]

2. activity of csf1ra [genetic interaction, mutant phenotype: PMID 33184003]
   is causally upstream of or within osteoclast development [genetic interaction, mutant phenotype: PMID 33184003]

3. activity of csf1ra [mutant phenotype: PMID 33184003]
   is causally upstream of or within osteoclast maturation [mutant phenotype: PMID 33184003]